Pathway figure: Urea cycle and related diseases in case of enzymatic defect.1
Paper: Psychiatric adult-onset of urea cycle disorders: A case-series. Adrien Bigot, et al. Mol Genet Metab Rep. 2017 Sep;12:103-109. PMC5502717, Fig. 1

Caption: Urea cycle and related diseases in case of enzymatic defect.1. N-Acétylglutamate Synthase (NAGS) → Hyperornithinemia-hyperammonemia-homocitrullinemia syndrome.2. Carbamoylphosphate Synthetase 1 (CPS1).3. Ornithine transcarbamylase (OTC).4. Argininosuccinate Synthetase (ASS) → Type 2 Citrullinemia.5. Argininosuccinate Lyase (ASL) → Argininosuccinic aciduria.6. Arginase.▪▪▪▪▪▪► Valproate interferences with urea cycle.▬ ▬► Pyrimidine synthesis alternate metabolic pathway.
